# Solute carrier family 2, facilitated glucose transporter member 2 (gene SLC2A2, UniProt P11168, HMDBP05474, locus 3q26.1-q26.2); also called GLUT-2, Glucose transporter type 2, liver

Organism: Homo sapiens
Type: enzyme
Location: Membrane; Multi-pass membrane protein
General function: Involved in glucose transmembrane transporter activity
Specific function: Facilitative glucose transporter. This isoform likely mediates the bidirectional transfer of glucose across the plasma membrane of hepatocytes and is responsible for uptake of glucose by the beta cells; may comprise part of the glucose-sensing mechanism of the beta cell. May also participate with the Na(+)/glucose cotransporter in the transcellular transport of glucose in the small intestine and kidney.
Domains: Sugar_tr (PF00083)

## Associated metabolites
Streptozocin (PMID 9421374, 7926307)

## Pathways
Carbohydrate digestion and absorption (map04973); Fanconi-bickel syndrome (SMP00572); Fructose-1,6-diphosphatase deficiency (SMP00562); Glibenclamide Action Pathway (SMP00460); Gliclazide Action Pathway (SMP00461); Glucose-Alanine Cycle (SMP00127); Glycogen Storage Disease Type 1A (GSD1A) or Von Gierke Disease (SMP00374); Glycogenosis, Type IA. Von gierke disease (SMP00581); Glycogenosis, Type IB (SMP00573); Glycogenosis, Type IC (SMP00574); Glycogenosis, Type VII. Tarui disease (SMP00531); Glycolysis / Gluconeogenesis (map00010); Glycolysis / Gluconeogenesis (map00010); Insulin secretion (map04911); Lactose Degradation (SMP00457); Lactose Intolerance (SMP00458); Maturity onset diabetes of the young (map04950); Nateglinide Action Pathway (SMP00453); Pancreas Function (SMP00643); Phosphoenolpyruvate carboxykinase deficiency 1 (PEPCK1) (SMP00560); Repaglinide Action Pathway (SMP00454); Trehalose Degradation (SMP00467); Triosephosphate isomerase (SMP00563); Type II diabetes mellitus (map04930); Warburg Effect (SMP00654)

## Gene Ontology
Biological process: small molecule metabolic process; energy reserve metabolic process; response to glucose stimulus; carbohydrate metabolic process; response to peptide hormone stimulus; fructose transport; endocrine pancreas development; regulation of insulin secretion
Cellular component: endosome; cytosol; integral to plasma membrane; basolateral plasma membrane; brush border membrane
Component: cell part; integral to membrane; intrinsic to membrane; membrane part; membrane
Function: hexose transmembrane transporter activity; glucose transmembrane transporter activity; sugar transmembrane transporter activity; transporter activity; transmembrane transporter activity; monosaccharide transmembrane transporter activity; carbohydrate transmembrane transporter activity; substrate-specific transmembrane transporter activity
Molecular function: dehydroascorbic acid transporter activity; D-glucose transmembrane transporter activity; glucose transmembrane transporter activity
Process: transport; transmembrane transport; establishment of localization

## References
PMID 14702039, PMID 3399500, PMID 7593414, PMID 8063045, PMID 8027028, PMID 10987651, PMID 11044475